Organism: Homo sapiens

Ligands in cell-cell communication lists:
1. CLCF1 (Cardiotrophin-like cytokine factor 1): listed by CellChatDB (via LIANA), CellPhoneDB (via LIANA), LIANA consensus, OmniPath ligrecextra
2. CNTF (Ciliary neurotrophic factor): listed by CellChatDB (via LIANA), CellPhoneDB (via LIANA), Cellinker (via LIANA), OmniPath ligrecextra; PMID 7810882, 9143707, 26187859, 16051226, 8627290, 12643274, 10812968
3. CLCF1+CRLF1: listed by Cellinker (via LIANA)

Receptor: CNTFR+IL6ST+LIFR